Organism: Macaca assamensis (Assam macaque) (Assamese macaque)

Member: Tripartite motif-containing protein 5, gene TRIM5, UniProt Q2YEN2, EC 2.3.2.27
  S-ubiquitinyl-[E2 ubiquitin-conjugating enzyme]-L-cysteine + [acceptor protein]-L-lysine = [E2 ubiquitin-conjugating enzyme]-L-cysteine + N(6)-ubiquitinyl-[acceptor protein]-L-lysine.
  Location: Cytoplasm. Nucleus
  Function: Capsid-specific restriction factor that prevents infection from non-host-adapted retroviruses. Blocks viral replication early in the life cycle, after viral entry but before reverse transcription. In addition to acting as a capsid-specific restriction factor, also acts as a pattern recognition receptor that activates innate immune signaling in response to the retroviral capsid lattice. Binding to the viral capsid triggers its E3 ubiquitin ligase activity, and in concert with the heterodimeric ubiquitin conjugating enzyme complex UBE2V1-UBE2N (also known as UBC13-UEV1A complex) generates 'Lys-63'-linked polyubiquitin chains, which in turn are catalysts in the autophosphorylation of the MAP3K7/TAK1 complex (includes TAK1, TAB2, and TAB3). Activation of the MAP3K7/TAK1 complex by autophosphorylation results in the induction and expression of NF-kappa-B and MAPK-responsive inflammatory genes, thereby leading to an innate immune response in the infected cell. Plays a role in regulating autophagy through activation of autophagy regulator BECN1 by causing its dissociation from its inhibitors BCL2 and TAB2.

Pathway: protein ubiquitination (protein modification) in Macaca assamensis (Assam macaque) (Assamese macaque).
